ACTB mutation
KEGG variant 60v1, Homo sapiens
Type: Loss of function
Gene: ACTB  actin, cytoplasmic 1

Variations:
mutations; OmimVar: 102630

Networks:
Cytoskeleton in muscle cells (nt06539)
Cytoskeleton in neurons (nt06541)
Cadherin signaling (nt06549)

Diseases:
Becker nevus syndrome (H02716)

References:
Latham SL et al. Variants in exons 5 and 6 of ACTB cause syndromic thrombocytopenia. Nat Commun 9:4250 (2018) doi:10.1038/s41467-018-06713-0
Cai ED et al. Postzygotic Mutations in Beta-Actin Are Associated with Becker's Nevus and Becker's Nevus Syndrome. J Invest Dermatol 137:1795-1798 (2017) doi:10.1016/j.jid.2017.03.017
